2-azido-3-iodo-7,8-dibromodibenzo-1,4-dioxin
Homo sapiens, Comparative Toxicogenomics Database, MeSH C054916

2-azido-3-iodo-7,8-dibromodibenzo-1,4-dioxin binds to protein:
- AHR (PMID 15213304)
